Organism: Homo sapiens
Cofactors: Acetyl-CoA, Coenzyme A
EC: 2.3.3.10

Function:
This enzyme condenses acetyl-CoA with acetoacetyl-CoA to form HMG-CoA, which is the substrate for HMG-CoA reductase.

Reactions catalysed:
Acetoacetyl-CoA => HMG-CoA

Enzyme or complex: HMG-CoA-synthase (Hydroxymethylglutaryl-CoA synthase, cytoplasmic, HMGCS1, UniProt Q01581)